(Gal)1 (GalNAc)1 (GlcNAc)4 (Man)3
KEGG glycan G02829

Properties:
  Mass: 1682.6
  Composition: (Gal)1 (GalNAc)1 (GlcNAc)4 (Man)3

Cross-references:
  CCSD
  GlyTouCan: G93746CY
  JCGGDB: JCGG-STR009770
